5-aminolevulinate synthase
KEGG ortholog K00643
Symbol: ALAS
EC: 2.3.1.37

Reactions catalysed
- Succinyl-CoA + Glycine <=> 5-Aminolevulinate + CoA + CO2 (R00830)

Pathways
- Glycine, serine and threonine metabolism (map00260)
- Porphyrin metabolism (map00860)
- Metabolic pathways (map01100)
- Biosynthesis of secondary metabolites (map01110)
- Biosynthesis of cofactors (map01240)

Modules
- Heme biosynthesis, animals and fungi, glycine => heme (M00868)

Diseases
- Erythropoietic porphyria (H00201)
- Sideroblastic anemia (H00982)
- Porphyria (H01763)

Functional classification
- KEGG Orthology (KO) > Brite Hierarchies > Protein families: metabolism > Amino acid related enzymes
- Enzymes > 2. Transferases > 2.3  Acyltransferases > 2.3.1  Transferring groups other than aminoacyl groups > 2.3.1.37  5-aminolevulinate synthase
- Amino acid related enzymes > Aminotransferase (transaminase) > Class II

Genes in model organisms
- Homo sapiens (human): ALAS1, ALAS2
- Mus musculus (house mouse): Alas1, Alas2
- Drosophila melanogaster (fruit fly): Alas
- Saccharomyces cerevisiae (budding yeast): HEM1
- Rattus norvegicus (rat): Alas2, Alas1
- Danio rerio (zebrafish): alas2, alas1
- Schizosaccharomyces pombe (fission yeast): hem1

Cross-references
- COG: COG0156
- GO: 0003870

References
- Bishop DF. Two different genes encode delta-aminolevulinate synthase in humans: nucleotide sequences of cDNAs for the housekeeping and erythroid genes. Nucleic Acids Res 18:7187-8 (1990) PMID:2263504
- Guberman AS et al. Inhibitory effect of AP-1 complex on 5-aminolevulinate synthase gene expression through sequestration of cAMP-response element protein (CRE)-binding protein (CBP) coactivator. J Biol Chem 278:2317-26 (2003) doi:10.1074/jbc.M205057200
